ankyrin repeat domain-containing protein 42
KEGG ortholog K17593
Symbol: ANKRD42, SARP

Functional classification:
- KEGG Orthology (KO) > Brite Hierarchies > Protein families: metabolism > Protein phosphatases and associated proteins
- Protein phosphatases and associated proteins > Protein serine/threonine phosphatases > Phosphoprotein phosphatases (PPPs) > Protein phosphatase-1 > PP1-interacting proteins (PIPs)

Genes in model organisms:
- Homo sapiens (human): ANKRD42
- Mus musculus (house mouse): Ankrd42
- Rattus norvegicus (rat): Ankrd42

References:
- Browne GJ et al. SARP, a new alternatively spliced protein phosphatase 1 and DNA interacting protein. Biochem J 402:187-96 (2007) doi:10.1042/BJ20060600
